NAT1: innate immunity interactions
Curated in InnateDB. Organism: Homo sapiens.

- NAT1 physically interacts with SNTA1 (physical interaction). peptide array, PMID 15123239; unspecified method, PMID 15123239